# Guaia-4,6-diene
KEGG compound C21705

Reactions:
trans,trans-Farnesyl diphosphate <=> Guaia-4,6-diene + Diphosphate (R11844, EC 4.2.3.179)
